Defects in biotin (Btn) metabolism

Organism: Homo sapiens
Source: Reactome R-HSA-3323169

Biotin (Btn, vitamin B7, vitamin H, coenzyme R) is an essential cofactor for five biotin-dependent carboxylase enzymes, involved in the synthesis of fatty acids, isoleucine, valine and in gluconeogenesis. Thus, Btn is necessary for cell growth, fatty acid synthesis and the metabolism of fats and amino acids. Inherited metabolic disorders characterized by deficient activities of all five biotin dependent carboxylases are termed multiple carboxylase deficiencies. Two congenital defects in biotin metabolism leading to multiple carboxylase deficiency are known, holocarboxylase synthetase deficiency (MIM 609018) and biotinidase deficiency (MIM 253260). In both scenarios symptoms include ketolactic acidosis, organic aciduria, hyperammonemia, skin rashes, hypotonia, seizures, developmental delay, alopecia, and coma. As humans are auxotrophic for Btn, the micronutrient must be obtained from external soures such as intestinal microflora and dietary forms. Accordingly, severe malnutrition can also give rise to biotin deficiency and multiple carboxylase deficiency. Biotin deficiency can also be induced by the excessive consumption of raw egg white that contains the biotin-binding protein avidin. Holocarboxylase synthetase deficiency arises when all five biotin-dependent enzymes are not biotinylated leading to their reduced activities. The defective genes causing these conditions are described here (Pendini et al. 2008, Suzuki et al. 2005). Biotinidase deficiency is caused by defects in the recycling of Btn. General symptoms include decreased appetite and growth, dermatitis and perosis. The defective genes causing these conditions are described here (Procter et al. 2013).
PMID: 18442489, 23550138, 16134170

Part of: Defects in vitamin and cofactor metabolism
Sub-pathways:
- Defective BTD causes biotidinase deficiency
- Defective HLCS causes multiple carboxylase deficiency

Members (sub-pathways included) (8): ACACA, BTD, HLCS, MCCC1, MCCC2, PC, PCCA, PCCB